Published model iWZ663: genome-scale metabolic model of an organism that the file does not name

The model has 830 reactions, 649 metabolites and 663 genes. Metabolites by compartment: cytoplasm 519, extracellular 130.
The model file names no subsystems; reactions are grouped by the subsystem or pathway that their identifiers have in BiGG, VMH, KEGG or MetaCyc, so a group may be only a fragment of its pathway.

Subsystems (reactions, genes):
- Reactions with no subsystem: 568, 466
- Transport: 145, 198
- Exchange and demand reactions: 117, 0

Biomass reaction biomass equation: 0.0036 ACCOA + 0.675 ALA + 0.3497 ARG + 0.1367 ASN + 0.3065 ASP + 59.7269 ATP + 0.0119 BT + 0.003 CL + 0.0038 COA + 0.1578 CTP + 0.0365 CYS + 0.0195 DATP + 0.0314 DCTP + 0.0314 DGTP + 0.0195 DTTP + 0.0037 FAD + 0.1858 GLN + 0.2548 GLU + 0.1557 GLYCOGEN + 0.4416 GLY + 0.197 GTP + 59.5704 H2O + 0.1061 HIS + 0.2855 ILE + 0.5319 LEU + 0.0089 LPS_eco + 0.1294 LYS + 0.1439 MET + 0.0039 NADP + 0.0044 NAD + 0.0255 PEPTX + 0.0876 PE + 0.0203 PG + 0.1893 PHE + 0.0088 PQQ + 0.2693 PRO + 0.004 Q8 + 0.2604 SER + 0.0069 THDP + 0.0065 THF + 0.2855 THR + 0.0696 TRP + 0.1153 TYR + 0.1307 UTP + 0.3692 VAL => 59.5704 ADP + 59.5704 H + 59.5704 PI + 0.7439 PPI